MNXR187851: reaction in the MetaNetX namespace

Reaction: aldehydo-D-glucose (MNXM1364062) [side 1] + H(+) (MNXM1) [side 2] + N(pros)-phospho-L-histidine residue (MNXM726468) [side 2] = D-glucose 6-phosphate (MNXM1364111) [side 2] + Protein-Histidines (MNXM680853) [side 2]
Mass and charge balanced. Transport between compartments.
Compounds:
- aldehydo-D-glucose (MNXM1364062; chebi:42758), C6H12O6, charge 0, SMILES O=C[C@H](O)[C@@H](O)[C@H](O)[C@H](O)CO
- H(+) (MNXM1; mnx:PROTON), H, charge 1, SMILES [H+]
- N(pros)-phospho-L-histidine residue (MNXM726468; chebi:64837), C6H6N3O4P*2, charge -2, SMILES [*]N[C@@H](CC1=CN=CN1P(=O)([O-])[O-])C([*])=O
- D-glucose 6-phosphate (MNXM1364111; chebi:61548), C6H11O9P, charge -2, SMILES O=P([O-])([O-])OC[C@H]1OC(O)[C@H](O)[C@@H](O)[C@@H]1O
- Protein-Histidines (MNXM680853; seedM:cpd27934), C6H8N3O*2, charge 1, SMILES [*][NH2+][C@@H](CC1=CNC=N1)C([*])=O

The same reaction in each source database:
- ModelSEED rxn48190: D-Glucose [outside] + PTSH-PHOSPHORYLATED [inside] = D-glucose-6-phosphate [inside] + Protein-Histidines [inside]
